Reactions and enzymes of one metabolic pathway
1. guanosine monophosphate + H2O = guanosine + phosphate
   enzyme:  (EC 3.1.3); alkaline phosphatase (EC 3.1.3.1) [Homo sapiens ALPP, ALPI, ALPG, ALPL; Mus musculus Iap, Alpg, Alpl; Saccharomyces cerevisiae S288C PHO8; Escherichia coli K-12 phoA; Bacillus subtilis subsp. subtilis str. 168 phoB, phoA, phoD]; acid phosphatase (EC 3.1.3.2) [Homo sapiens ACP7, ACP5, ACP1, ACP2, ACP3; Mus musculus Acp7, Acp5, Acp1, Acp2, Acp3; Saccharomyces cerevisiae S288C PHO3, PHO5, PHO11, PHO12, DIA3, LTP1; Escherichia coli K-12 aphA; Arabidopsis thaliana PAP10, PAP11, PAP12, PAP13, PAP15, PAP17, PAP18, PAP19, PAP20, PAP21, PAP22, PAP23]; inositol-phosphate phosphatase (EC 3.1.3.25) [Homo sapiens IMPA1, IMPA2; Mus musculus Impa1, Impa2; Saccharomyces cerevisiae S288C INM1, INM2; Escherichia coli K-12 suhB; Arabidopsis thaliana HISN7, IMPL1, VTC4; Bacillus subtilis subsp. subtilis str. 168 suhB]; 5'-nucleotidase (EC 3.1.3.5) [Homo sapiens NT5C1A, NT5C1B, NT5C3A, NT5C3B, NT5C2, NT5E, ACP3; Mus musculus Nt5c1a, Nt5c1b, Nt5c3a, Nt5c3b, Nt5c2, Nt5e, Acp3; Saccharomyces cerevisiae S288C SMN1; Escherichia coli K-12 nagD, surE, ushA, yjjG, yrfG; Bacillus subtilis subsp. subtilis str. 168 yfkN, suhB, yutF]; 3'-nucleotidase (EC 3.1.3.6) [Escherichia coli K-12 cpdB, surE; Bacillus subtilis subsp. subtilis str. 168 yfkN]; 5'-deoxynucleotidase (EC 3.1.3.89) [Homo sapiens NT5C1A, NT5E, HDDC2; Mus musculus Nt5c1a, Nt5e, Hddc2; Saccharomyces cerevisiae S288C YBR242W, YGK1; Escherichia coli K-12 yfbR]; exopolyphosphatase (EC 3.6.1.11) [Saccharomyces cerevisiae S288C PPN1, PPX1; Escherichia coli K-12 ppx, surE]
   note: natural substrates
   ids: KEGG R01227; MetaCyc RXN-7609; SABIO-RK 186; BRENDA BS401104
2. guanosine + H2O = D-ribose + guanine
   enzyme: purine nucleosidase (EC 3.2.2.1) [Arabidopsis thaliana NSH3]; inosine nucleosidase (EC 3.2.2.2) [Arabidopsis thaliana NSH3, URH1, URH2]; adenosine nucleosidase (EC 3.2.2.7) [Arabidopsis thaliana NSH3, URH1]; ribosylpyrimidine nucleosidase (EC 3.2.2.8) [Escherichia coli K-12 rihB]
   note: natural substrates
   ids: KEGG R01677; MetaCyc RXN0-366; SABIO-RK 321; BRENDA BS214500
3. guanine + H2O = xanthine + NH3
   enzyme: guanine deaminase (EC 3.5.4.3) [Homo sapiens GDA; Mus musculus Gda; Saccharomyces cerevisiae S288C GUD1; Escherichia coli K-12 guaD; Bacillus subtilis subsp. subtilis str. 168 guaD]
   note: natural substrates
   ids: KEGG R01676; MetaCyc GUANINE-DEAMINASE-RXN; SABIO-RK 127; BRENDA BR22740
4. xanthine + NAD+ + H2O = urate + NADH + H+
   enzyme: xanthine dehydrogenase (EC 1.17.1.4) [Homo sapiens XDH; Mus musculus Xdh; Escherichia coli K-12 xdhA, xdhB; Arabidopsis thaliana XDH1, XDH2; Bacillus subtilis subsp. subtilis str. 168 pucA, pucC, pucD, pucE]; xanthine oxidase (EC 1.17.3.2) [Homo sapiens XDH; Mus musculus Xdh]
   note: natural substrates
   ids: KEGG R02103; MetaCyc RXN0-901; SABIO-RK 196; BRENDA BR48027
Gene names in square brackets are Swiss-Prot proteins with that EC number.

Pathway: guanosine nucleotides degradation II (MetaCyc pathway; reactions matched in BKMS-react)